Organism: Homo sapiens
Source: UniProt keyword, keyword

Members (141):
1. AAMP, ACVRL1, ADAM15, ADGRA2, AGGF1, AIMP1, ANG, ANGPT1, ANGPT2, ANGPT4, ANGPTL3, ANGPTL4, ANGPTL6, ANPEP, APELA, APLN, APLNR, ARHGAP22, ARHGAP24, BCAS3, BSG, C1GALT1, CCBE1, CD160, CD47, CEMIP2, CIB1, COL15A1, COL4A1, COL4A2, COL8A1, COL8A2, CSPG4, CXCL17, CXCR3, DAB2IP, DLL4, ECM1, ECSCR, EFNA1, EFNB2, EGFL7, EMC10, ENG, EPAS1, EPHA1, EPHA2, EPHB3, EPHB4, EREG
2. ESM1, FAP, FGF1, FGF2, FGF6, FLT1, FLT4, FMNL3, FN1, FOXC1, GDF2, GLUL, HAND2, HIF3A, HRG, HSPG2, ITGB1BP1, JAM3, KDR, KRIT1, MFGE8, MINAR1, MMP19, MMP2, MMRN2, MYDGF, NAA15, NINJ1, NOTCH1, NOX5, NRP1, NRXN1, NRXN3, NUS1, OR10J5, OTULIN, PANK2, PARVA, PDCD10, PDCD6, PDCL3, PDE3B, PGF, PIK3CA, PIK3CG, PIK3R6, PLXND1, PRKCA, PRKD1, PRKD2
3. PRKX, PROK1, PTK2, PTK2B, PTPRB, PTPRJ, RAPGEF3, RASIP1, RHOB, RHOJ, RNF213, ROBO4, S1PR1, SEMA3E, SEMA4A, SH2D2A, SHB, SHC1, SRPX2, SYK, TEK, THBS1, THSD7A, TIE1, TMEM201, TNFAIP2, TNFRSF12A, TNFSF12, TSPAN12, TYMP, UNC5B, VAV2, VAV3, VEGFA, VEGFC, VEGFD, WARS1, XBP1, ZC3H12A, ZNF304, ZNF354C

Category: Angiogenesis